Hydrogen sulfide biosynthesis in Burkholderia lata (strain ATCC 17760 / DSM 23089 / LMG 22485 / NCIMB 9086 / R18194 / 383)

Class: Sulfur metabolism

Sub-pathway: sulfite from sulfate
Step 1 of 3: Sulfate adenylyltransferase subunit 2, gene cysD (Bcep18194_A5495), UniProt Q39EM7, EC 2.7.7.4
  sulfate + ATP + H(+) = adenosine 5'-phosphosulfate + diphosphate [RHEA:18133]
  Function: With CysN forms the ATP sulfurylase (ATPS) that catalyzes the adenylation of sulfate producing adenosine 5'-phosphosulfate (APS) and diphosphate, the first enzymatic step in sulfur assimilation pathway. APS synthesis involves the formation of a high-energy phosphoric-sulfuric acid anhydride bond driven by GTP hydrolysis by CysN coupled to ATP hydrolysis by CysD.
  Evidence for the pathway: by sequence model
